Text mining of the figure suggests these Homo sapiens genes: AKT1, AKT2, RPS6

Caption: A schematic drawing that illustrates the likely signaling pathway by which laminin α2 at the basement membrane regulates Sertoli cell BTB dynamics in the seminiferous epithelium of rat testes. Based on the findings reported herein, it is likely that an 80-kDa fragment is released from laminin α2 chain in the basement membrane, mediated by MMP-9 earlier reported in the rat testis (). Once released, this fragment is being transported across the seminiferous epithelium. When the level of this 80-kDa laminin fragment is reduced—such as following its knockdown by RNAi as reported herein or mediated by its intrinsic downregulation mediated by miRNAs (e.g., endogenouosly produced siRNA) or its reduced spatiotemporal expression during the epithelial cycle—rpS6 is also activated through an induction of p-rpS6, which, in turn, downregulates p-Akt1/2. The activation of this mTORC1/rpS6/Akt1/2 signaling pathway induces BTB remodeling, causing a gradual disassembly of the “old” BTB above the preleoptotene spermatocytes connected in clones. Both TJ and basal ES proteins at the “old” BTB undergo endocytosis, transcytosis and recycling as earlier reported () to facilitate the assembly of the “new” BTB behind the preleptotene spermatocytes. This thus facilitates remodeling of the BTB at stage VIII of the epithelial cycle to support the transport of preleptotene spermatocytes across the immunological barrier, illustrating the physiological significance of laminin α2 chain in this series of cellular event.
Paper: Basement Membrane Laminin α2 Regulation of BTB Dynamics via Its Effects on F-Actin and Microtubule Cytoskeletons Is Mediated Through mTORC1 Signaling. Ying Gao, et al. Endocrinology. 2017 Apr 1;158(4):963-978. PMC5460804, F7
Pathway figure: Schematic drawing that illustrates the likely signaling pathway by which laminin A2 at the basement membrane regulates Sertoli cell BTB dynamics in the seminiferous epithelium of rat testes
